Soat1, sterol O-acyltransferase 1 (Mus musculus)
================================================

Lipid-related gene in the LIPID MAPS Proteome Database (LMP000093). Gene ID 20652. UniProt Q61263.

Synonyms: 8430426K15Rik; ACAT-1; AW550831; Acact; ald; hid
Map Location: 1 G3 1 67.71 cM
EC Number: 2.3.1.26
Catalytic Activity: Acyl-CoA + cholesterol = CoA + cholesterol ester.
Function: Catalyzes the formation of fatty acid-cholesterol esters, which are less soluble in membranes than cholesterol. Plays a role in lipoprotein assembly and dietary cholesterol absorption.
Similarity: Belongs to the membrane-bound acyltransferase family. Sterol o-acyltransferase subfamily. {ECO:0000305}.
Subcellular Location: Endoplasmic reticulum membrane; Multi-pass membrane protein {ECO:0000269 PubMed:11071899}.
Subunit: May form homo- or heterodimers. Interacts with UBIAD1 (By similarity). {ECO:0000250}.
KEGG pathways: Steroid biosynthesis
GO function: cholesterol O-acyltransferase activity (IEA); sterol O-acyltransferase activity (IDA)
GO process: cholesterol metabolic process (IDA)
GO component: endoplasmic reticulum (IEA); integral component of membrane (IEA)
Domains: Membrane bound O-acyl transferase, MBOAT; Sterol O-acyltransferase, ACAT/DAG/ARE types